Pathway figure: Ubiquitination as an Important Host-Immune Response Strategy in Penaeid Shrimp: Inferences From Other Species
Paper: Ubiquitination as an Important Host-Immune Response Strategy in Penaeid Shrimp: Inferences From Other Species. Zhaoxue Zhang, et al. Front Immunol. 2021;12:697397. PMC8191737, F2

Caption: Ubiquitination of β-catenin is important for penaeid shrimp antiviral immune response. β-catenin is a key regulator in the Wnt/β-catenin signaling pathway. (1) In mammals, β-catenin in cytoplasm could be ubiquitinated by an E3 ubiquitin ligase β-TrcP for degradation (, ). (2) In the cytoplasm of shrimp, β-catenin is ubiquitinated by WSSV infection, which also promotes the translocation of β-catenin into nucleus to inhibit the expression of virus immediate early gene wssv069. β-catenin can also interact with wssv069 (). Thus, β-catenin plays a positive role through ubiquitination to inhibit WSSV replication during infection. However, which protein could ubiquitinate β-catenin in penaeid shrimp has not been found.
